RHEA:18481: cyclamate sulfohydrolase

Enzyme classification: EC 3.10.1.2, cyclamate sulfohydrolase
Equation: cyclohexylsulfamate + H2O = cyclohexylamine + sulfate
Left side:
- cyclohexylsulfamate: CHEBI:57592; formula C6H12NO3S, charge -1; SMILES O=S(=O)([O-])NC1CCCCC1
- H2O [water]: CHEBI:15377; formula H2O, charge 0; SMILES O
Right side:
- cyclohexylamine [cyclohexylammonium]: CHEBI:42939; formula C6H14N, charge 1; SMILES [NH3+]C1CCCCC1
- sulfate: CHEBI:16189; formula O4S, charge -2; SMILES O=S(=O)([O-])[O-]
Reaction SMILES (left to right): O=S(=O)([O-])NC1CCCCC1.[H]O[H]>>[NH3+]C1CCCCC1.O=S(=O)([O-])[O-]
Status: approved, chemically balanced.
Gene Ontology function: GO:0018789 cyclamate sulfohydrolase activity
Cross-references: MetaCyc CYCLAMATE-SULFOHYDROLASE-RXN; KEGG R02564

Literature: PMID:4209783
